G alpha s GDP-GTP exchange signaling ( GPCR signaling (cholera toxin) )

Organism: Homo sapiens
Source: INOH (Pathway Commons 12) P80

References, PMID: 14734786

Steps in order:

(1) Binding
Equation: G alpha s_GDP:(G beta:G gamma) [plasma membrane] + GPCR [integral component of plasma membrane] => GPCR:G proteins {form 6} [plasma membrane]
Where:
  G alpha s_GDP:(G beta:G gamma) = complex of G beta:G gamma, G alpha s_GDP
  G beta:G gamma = complex of G beta, G gamma
  G beta: any of GNB5, GNB3
  G gamma: any of GNGT2
  G alpha s_GDP = complex of G alpha s, GDP
  G alpha s: any of GNAS
  GPCR: any of FZD2, DRD2, SMO, GRM8, AGTR2, ADORA1, FZD3, DRD3, FZD6, CXCR2, CXCR1, FZD7, DRD5, DRD4, GRM2, GRM6, AGTR1, GRM4, GRM3, GRM7, FZD10, FZD9, FZD1, DRD1, GRM1, FZD4, FZD8, GRM5, ADORA2B, ADORA2A, FZD5
  GPCR:G proteins {form 6} = complex of G alpha s_GDP:(G beta:G gamma), GPCR
References, PMID: 14734786
Leads to: step 2

(2) Gdp-gtp exchange
Equation: G alpha s_GDP => G alpha s_GTP
Location: plasma membrane
Where:
  G alpha s_GTP = complex of G alpha s, GTP
References, PMID: 14734786

Genes (35): ADORA1, ADORA2A, ADORA2B, AGTR1, AGTR2, CXCR1, CXCR2, DRD1, DRD2, DRD3, DRD4, DRD5, FZD1, FZD10, FZD2, FZD3, FZD4, FZD5, FZD6, FZD7, FZD8, FZD9, GNAS, GNB3, GNB5, GNGT2, GRM1, GRM2, GRM3, GRM4, GRM5, GRM6, GRM7, GRM8, SMO